THSD7A (thrombospondin, type I, domain containing 7A)
Signalling relations curated in SPIKE. Organism: Homo sapiens.

Interacts with: ASAP2 (Y2H) [PMID 12421765]; SKIL (Y2H) [PMID 15231748]